A KEGG ortholog group

Functional classification
  KEGG Orthology (KO) > Not Included in Pathway or Brite > Unclassified: metabolism > Enzymes with EC numbers
  Enzymes > 1. Oxidoreductases > 1.8  Acting on a sulfur group of donors > 1.8.4  With a disulfide as acceptor > 1.8.4.11  this ortholog

The ortholog described above: peptide-methionine (S)-S-oxide reductase
KEGG ortholog K07304
Symbol: msrA
EC: 1.8.4.11

Genes in model organisms
  Homo sapiens (human): MSRA
  Mus musculus (house mouse): Msra
  Drosophila melanogaster (fruit fly): MsrA
  Caenorhabditis elegans (nematode): msra-1
  Saccharomyces cerevisiae (budding yeast): MXR1
  Arabidopsis thaliana (thale cress): MSRA5, PMSR4, PMSR2, PMSR3, PMSR1
  Escherichia coli K-12 MG1655: msrA
  Bacillus subtilis subsp. subtilis 168: msrA
  Rattus norvegicus (rat): Msra
  Danio rerio (zebrafish): msrab, msraa
  Schizosaccharomyces pombe (fission yeast): mxr1
  Oryza sativa japonica (Japanese rice): MSRA2-2, MSRA2-1, MSRA5, MSRA4
  Mycobacterium tuberculosis H37Rv: msrA
  Pseudomonas aeruginosa PAO1: msrA
  Synechocystis sp. PCC 6803: msrA

Cross-references
  COG: COG0225
  GO: 0008113

References
  Moskovitz J et al. Purification and characterization of methionine sulfoxide reductases from mouse and Staphylococcus aureus and their substrate stereospecificity. Biochem Biophys Res Commun 290:62-5 (2002) doi:10.1006/bbrc.2001.6171
  Kumar RA et al. Reaction mechanism, evolutionary analysis, and role of zinc in Drosophila methionine-R-sulfoxide reductase. J Biol Chem 277:37527-35 (2002) doi:10.1074/jbc.M203496200
  Vougier S et al. Subcellular localization of methionine sulphoxide reductase A (MsrA): evidence for mitochondrial and cytosolic isoforms in rat liver cells. Biochem J 373:531-7 (2003) doi:10.1042/BJ20030443
